Pathways modulated by UA in CRC: (a) In CRC cells, UA inhibits PI3K/AKT/mTOR and Wnt/Beta-catenin signaling, promoting apoptosis and reducing chemoresistance, proliferation, and metastasis
Microbial Metabolite, Macro Impact: Urolithin A in the Nexus of Insulin Resistance and Colorectal Tumorigenesis. Vennila Joseph, et al. Nutrients. 2025 Dec;17(23). PMC12693830, F1

Pathways modulated by UA in CRC: (a) In CRC cells, UA inhibits PI3K/AKT/mTOR and Wnt/β-catenin signaling, promoting apoptosis and reducing chemoresistance, proliferation, and metastasis. (Created in BioRender. Busselberg, D. (2025) https://BioRender.com/8z6f48a, accessed on 08 November 2025) (b) In T cells, UA enhances memory CD8+ T-cell expansion via PI3K/AKT/mTOR and Wnt/β-catenin pathway via mitophagy-associated signaling. (Created in BioRender. Busselberg, D. (2025) https://BioRender.com/ld15v1o accessed on 8 November 2025). : UA mediated stimulation, UA mediated inhibition, ┴: inhibition. c

Candidate Homo sapiens genes, from OCR of the figure and alias matching: APC, PINK1, TSC2, TSC1, CTNNB1, FOXM1, PGAM5, RHEB, CCND1, MMP7, SNAI1
